Organism: Pelodictyon phaeoclathratiforme (strain DSM 5477 / BU-1)

Sub-pathway: malonyl-CoA from acetyl-CoA
Step 1 of 1: Acetyl-coenzyme A carboxylase carboxyl transferase subunit alpha, gene accA (Ppha_2672), UniProt B4SG04, EC 2.1.3.15
  N(6)-carboxybiotinyl-L-lysyl-[protein] + acetyl-CoA = N(6)-biotinyl-L-lysyl-[protein] + malonyl-CoA [RHEA:54728]
  Location: Cytoplasm
  Evidence for the pathway: by sequence model
Step 1 of 1: Acetyl-coenzyme A carboxylase carboxyl transferase subunit beta, gene accD (Ppha_2384), UniProt B4SEP9, EC 2.1.3.15
  N(6)-carboxybiotinyl-L-lysyl-[protein] + acetyl-CoA = N(6)-biotinyl-L-lysyl-[protein] + malonyl-CoA [RHEA:54728]
  Cofactors: Zn(2+)
  Location: Cytoplasm
  Function: Component of the acetyl coenzyme A carboxylase (ACC) complex. Biotin carboxylase (BC) catalyzes the carboxylation of biotin on its carrier protein (BCCP) and then the CO(2) group is transferred by the transcarboxylase to acetyl-CoA to form malonyl-CoA.
  Evidence for the pathway: by sequence model

Pathway: malonyl-CoA biosynthesis (lipid metabolism) in Pelodictyon phaeoclathratiforme (strain DSM 5477 / BU-1).
